A pathway in Homo sapiens.

Steps of the pathway (the order is not curated; it follows the arrows of the diagram):
1. PRKAB2 binds PRKAG1:PRKAA1:PRKAA2:PRKAG2:PRKAG3:PRKAB1:PRKAB2 complex (PMID 8557660)
2. PRKAG1:PRKAA1:PRKAA2:PRKAG2:PRKAG3:PRKAB1:PRKAB2 complex stimulates [Fatty acid b-oxidation]
3. CHD1L binds DNA (PMID 16738128)
4. DNA -> [Base Excision Repair]
5. N,N-dimethylaniline => N,N-dimethylaniline N-oxide (catalysed by FMO5; Rhea 24468; PMID 8128486)
6. AMP stimulates PRKAG1:PRKAA1:PRKAA2:PRKAG2:PRKAG3:PRKAB1:PRKAB2 complex
7. ADP stimulates PRKAG1:PRKAA1:PRKAA2:PRKAG2:PRKAG3:PRKAB1:PRKAB2 complex
8. GJA8 binds TJP1 (PMID 12808044)
9. TJP1 binds TJP2 (PMID 9792688, 10575001, 10026224)
10. TJP1 binds TJP3 (PMID 10575001)
11. TJP1 binds GJA1 (PMID 9707407)
12. TJP1 binds GJA3 (PMID 12808044)
13. TJP1 binds F11R (PMID 10856295, 12953056)
14. TJP1 binds KIRREL1 (PMID 12865409, 12578837)
15. TJP1 binds AFDN (PMID 10334923)
16. TJP1 binds OCLN (PMID 9792688, 12169098)
17. GJA5 -> gap junction proteins
18. BCL9 binds CTNNB1:PYGO1:BCL9:PYGO2 complex (PMID 30366904)
19. BCL9 stimulates Schizophrenia Bipolar disorder Major depressive disorder (PMID 21383261)
20. BCL9 binds AMELX:PYGO1:BCL9:PYGO2 complex (PMID 28174279)
21. CTNNB1:PYGO1:BCL9:PYGO2 complex stimulates [WNT signaling pathway] (PMID 30366904)
22. [WNT signaling pathway] stimulates [Colon cancer] (PMID 26844272)
23. [WNT signaling pathway] stimulates [Heart development] (PMID 30366904)
24. phosphate monoesters => an alcohol (catalysed by ACP6; Rhea 15017; PMID 23807634)
25. phosphate monoesters => Phosphate (catalysed by ACP6; Rhea 15017; PMID 23807634)
26. 1-(9Z-octadecenoyl)-sn-glycero-3-phosphate => Phosphate (catalysed by ACP6; Rhea 39835; PMID 10506173)
27. 1-(9Z-octadecenoyl)-sn-glycero-3-phosphate => 1-(9Z-octadecenoyl)-sn-glycerol (catalysed by ACP6; Rhea 39835; PMID 10506173)

Also drawn, without a connecting line: RNVU1-8 RNA; PDIA3P1; CCT8P1; RPL7AP15; PFN1P8; RNU1-151P; LINC00624 RNA; RN7SL261P; OR13Z2P; OR13Z3P

Gene products (39): OCLN, GJA1, TJP1, GJA3, F11R, KIRREL1, AFDN, TJP3, TJP2, PFN1P8, NBPF13P, RNU1-151P, PRKAG1, PRKAA1, PRKAA2, PDIA3P1, CCT8P1, PRKAG2, PRKAB2, FMO5, RPL7AP15, PRKAG3, PRKAB1, RNVU1-8, NBPF12, CHD1L, GJA8, OR13Z3P, AMELX, GJA5, ACP6, RN7SL261P, LINC00624, CTNNB1, OR13Z2P, PYGO1, OR13Z1P, BCL9, PYGO2

Small molecules: N,N-dimethylaniline, N,N-dimethylaniline N-oxide, AMP, ADP, DNA, 1-(9Z-octadecenoyl)-sn-glycero-3-phosphate, an alcohol, Phosphate, 1-(9Z-octadecenoyl)-sn-glycerol, phosphate monoesters

This is the pathway: 1q21.1 copy number variation syndrome
Organism: Homo sapiens. WikiPathways WP4905.
Classified as: chromosome 1q21.1 deletion syndrome; chromosomal disease; inborn error of metabolism pathway; congenital disease pathway; bipolar disorder; chromosomal duplication syndrome; chromosomal deletion syndrome; schizophrenia; chromosome 1q21.1 duplication syndrome; major depressive disorder

1q21.1 copy number variation (deletion or duplication) syndromes are known for a highly variable phenotype especially concerning psychiatric problems. The genes on the red DNA strand represents the deleted, or duplicated, region. The downstream effects and interaction partners of the different genes are shown according to available knowledge. The breakpoints (chr1:146,527,987-147,394,444, GRCh37/hg19) are defined as given in  Kendall et al. 2017: https://doi.org/10.1016/j.biopsych.2016.08.014.

Linked pathways: Fatty acid b-oxidation; Colon cancer; WNT signaling pathway; Heart development; Base Excision Repair
Diagram labels: Legend; RNA gene; Pseudogene; n-oxidation of diet-derived amino-trimethylamines; Helicase activity - involved in any DNA relaxation process required for DNA replication, repair and transcription; AMPK 5' AMP-activated protein kinase; a subunits; b subunits; g subunits; tight junction proteins; Enamel formation
Notes on components:
- PRKAB2: regulatory subunit
- GJA5: connexin 40 (Cx40)
Literature for components:
- NBPF12: PMID 16079250
References:
- Rao RK et al. (2002) Tyrosine phosphorylation and dissociation of occludin-ZO-1 and E-cadherin-beta-catenin complexes from the cytoskeleton by oxidative stress. Biochem J. PMID 12169098
- Ebnet K et al. (2003) The junctional adhesion molecule (JAM) family members JAM-2 and JAM-3 associate with the cell polarity protein PAR-3: a possible role for JAMs in endothelial cell polarity. J Cell Sci. PMID 12953056
- Cantù C et al. (2018) Mutations inBcl9andPygogenes cause congenital heart defects by tissue-specific perturbation of Wnt/β-catenin signaling. Genes Dev. PMID 30366904
- Li J et al. (2013) Crystal structures and biochemical studies of human lysophosphatidic acid phosphatase type 6. Protein Cell. PMID 23807634
- Hines RN et al. (1994) The mammalian flavin-containing monooxygenases: molecular characterization and regulation of expression. Toxicol Appl Pharmacol. PMID 8128486
- Liu G et al. (2003) Neph1 and nephrin interaction in the slit diaphragm is an important determinant of glomerular permeability. J Clin Invest. PMID 12865409
- Moor AE et al. (2015) BCL9/9L-β-catenin Signaling is Associated With Poor Outcome in Colorectal Cancer. EBioMedicine. PMID 26844272
- Li J et al. (2011) Common variants in the BCL9 gene conferring risk of schizophrenia. Arch Gen Psychiatry. PMID 21383261
- Vandepoele K et al. (2005) A novel gene family NBPF: intricate structure generated by gene duplications during primate evolution. Mol Biol Evol. PMID 16079250
- Flaus A et al. (2006) Identification of multiple distinct Snf2 subfamilies with conserved structural motifs. Nucleic Acids Res. PMID 16738128
- Nielsen PA et al. (2003) Lens connexins alpha3Cx46 and alpha8Cx50 interact with zonula occludens protein-1 (ZO-1). Mol Biol Cell. PMID 12808044
- Huber TB et al. (2003) The carboxyl terminus of Neph family members binds to the PDZ domain protein zonula occludens-1. J Biol Chem. PMID 12578837
- Fanning AS et al. (1998) The tight junction protein ZO-1 establishes a link between the transmembrane protein occludin and the actin cytoskeleton. J Biol Chem. PMID 9792688
- Bernier R et al. (2016) Clinical phenotype of the recurrent 1q21.1 copy-number variant. Genet Med. PMID 26066539
- Fiddes IT et al. (2018) Human-Specific NOTCH2NL Genes Affect Notch Signaling and Cortical Neurogenesis. Cell. PMID 29856954
- Hiroyama M et al. (1999) Isolation of a cDNA encoding human lysophosphatidic acid phosphatase that is involved in the regulation of mitochondrial lipid biosynthesis. J Biol Chem. PMID 10506173
- Itoh M et al. (1999) Characterization of ZO-2 as a MAGUK family member associated with tight as well as adherens junctions with a binding affinity to occludin and alpha catenin. J Biol Chem. PMID 10026224
- Wittchen ES et al. (1999) Protein interactions at the tight junction. Actin has multiple binding partners, and ZO-1 forms independent complexes with ZO-2 and ZO-3. J Biol Chem. PMID 10575001
- Dougherty ML et al. (2017) The birth of a human-specific neural gene by incomplete duplication and gene fusion. Genome Biol. PMID 28279197
- Giepmans BN et al. (1998) The gap junction protein connexin43 interacts with the second PDZ domain of the zona occludens-1 protein. Curr Biol. PMID 9707407
- Ebnet K et al. (2000) Junctional adhesion molecule interacts with the PDZ domain-containing proteins AF-6 and ZO-1. J Biol Chem. PMID 10856295
- Yamamoto T et al. (1999) In vivo interaction of AF-6 with activated Ras and ZO-1. Biochem Biophys Res Commun. PMID 10334923
- Cantù C et al. (2017) A cytoplasmic role of Wnt/β-catenin transcriptional cofactors Bcl9, Bcl9l, and Pygopus in tooth enamel formation. Sci Signal. PMID 28174279
- Stapleton D et al. (1996) Mammalian AMP-activated protein kinase subfamily. J Biol Chem. PMID 8557660